Pathway: CTP biosynthesis via de novo pathway
Organism: Desulforamulus reducens (strain ATCC BAA-1160 / DSM 100696 / MI-1) (Desulfotomaculum reducens)

Class: Pyrimidine metabolism

Sub-pathway: UDP from UMP (UMPK route)
Step 1 of 1: Uridylate kinase, gene pyrH (Dred_1976), UniProt A4J5Z1, EC 2.7.4.22
  UMP + ATP = UDP + ADP [RHEA:24400]
  Regulation: Allosterically activated by GTP. Inhibited by UTP.
  Location: Cytoplasm
  Function: Catalyzes the reversible phosphorylation of UMP to UDP.
  Evidence for the pathway: by sequence model
